References for The Major Facilitator Superfamily (MFS) (TC 2.A.1) (part 8 of 8)

Wang, S. and L. Qin. (2022). Homeostatic medicine: a strategy for exploring health and disease. Curr Med (Cham) 1: 16.
Wang, S., K. Wang, K. Song, P. Li, D. Li, Y. Sun, Y. Mei, C. Xu, and M. Liao. (2024). Structures of the essential efflux pump EfpA from reveal the mechanisms of substrate transport and small-molecule inhibition. Res Sq.
Wang, T., J. Wang, X. Hu, X.J. Huang, and G.X. Chen. (2020). Current understanding of glucose transporter 4 expression and functional mechanisms. World J. Biol. Chem. 11: 76-98.
Wang, T., Y. Wang, A. Montero-Pedrazuela, L. Prensa, A. Guadaño-Ferraz, and E. Rausell. (2023). Thyroid Hormone Transporters MCT8 and OATP1C1 Are Expressed in Projection Neuron.s and Interneurons of Basal Ganglia and Motor Thalamus in the Adult Human and Macaque Brains. Int J Mol Sci 24:.
Wang, W. and H.W. van Veen. (2012). Basic residues R260 and K357 affect the conformational dynamics of the major facilitator superfamily multidrug transporter LmrP. PLoS One 7: e38715.
Wang, W., A.A. Guffanti, Y. Wei, M. Ito, and T.A. Krulwich. (2000). Two types of Bacillus subtilis tetA(L) deletion strains reveal the physiological importance of TetA(L) in K+ acquisition as well as in Na+, alkali, and tetracycline resistance. J. Bacteriol. 182: 2088-2095.
Wang, W., Z. Li, S. Yuan, Z. Du, J. Li, H. Peng, and S. Ru. (2024). A Potential Neurotoxic Mechanism: Bisphenol S-Induced Inhibition of Glucose Transporter 1 Leads to ATP Excitotoxicity in the Zebrafish Brain. Environ Sci Technol 58: 15463-15474.
Wang, W.A. and N. Demaurex. (2022). The mammalian trafficking chaperone protein UNC93B1 maintains the ER calcium sensor STIM1 in a dimeric state primed for translocation to the ER cortex. J. Biol. Chem. 298: 101607.
Wang, X., R.I. Sarker, and P.C. Maloney. (2006). Analysis of substrate-binding elements in OxlT, the oxalate:formate antiporter of Oxalobacter formigenes. Biochemistry 45: 10344-10350.
Wang, Y., T. Wang, A. Montero-Pedrazuela, A. Guadaño-Ferraz, and E. Rausell. (2023). Thyroid Hormone Transporters MCT8 and OATP1C1 Are Expressed in Pyramidal Neuron.s and Interneurons in the Adult Motor Cortex of Human and Macaque Brain. Int J Mol Sci 24:.
Wang, Y., W. Li, Y. Siddiqi, V.F. Symington, J.R. Kinghorn, S.E. Unkles, and A.D. Glass. (2008). Nitrite transport is mediated by the nitrite-specific high-affinity NitA transporter and by nitrate transporters NrtA, NrtB in Aspergillus nidulans. Fungal Genet Biol 45: 94-102.
Watson, E.T., M.M. Pauers, M.J. Seibert, J.D. Vevea, and E.R. Chapman. (2023). Synaptic vesicle proteins are selectively delivered to axons in mammalian neurons. Elife 12:.
Wegner, S.A., H. Kim, and J.L. Avalos. (2024). Optogenetic screening of MCT1 activity implicates a cluster of non-steroidal anti-inflammatory drugs (NSAIDs) as inhibitors of lactate transport. PLoS One 19: e0312492.
Wei, F., H. Liu, W. Zhang, J. Wang, and Y. Zhang. (2025). Drug inhibition and substrate transport mechanisms of human VMAT2. Nat Commun 16: 323.
Wei, H., K. Vienken, R. Weber, S. Bunting, N. Requena, and R. Fischer. (2004). A putative high affinity hexose transporter, hxtA, of Aspergillus nidulans is induced in vegetative hyphae upon starvation and in ascogenous hyphae during cleistothecium formation. Fungal Genet Biol 41: 148-156.
Wei, X., Y. Fu, R. Yu, L. Wu, Z. Wu, P. Tian, S. Li, X. Yang, and M. Yang. (2022). Comprehensive sequence and expression profile analysis of the phosphate transporter gene family in soybean. Sci Rep 12: 20883.
Weijers, R.N. (2020). Fundamentals about onset and progressive disease character of type 2 diabetes mellitus. World J Diabetes 11: 165-181.
Wichers, J.S., P. Mesén-Ramírez, G. Fuchs, J. Yu-Strzelczyk, J. Stäcker, H. von Thien, A. Alder, I. Henshall, B. Liffner, G. Nagel, C. Löw, D. Wilson, T. Spielmann, S. Gao, T.W. Gilberger, A. Bachmann, and J. Strauss. (2022). PMRT1, a -Specific Parasite Plasma Membrane Transporter, Is Essential for Asexual and Sexual Blood Stage Development. mBio 13: e0062322.
Widiasih Widiyanto, T., X. Chen, S. Iwatani, H. Chibana, and S. Kajiwara. (2019). Role of major facilitator superfamily transporter Qdr2p in biofilm formation by Candida glabrata. Mycoses 62: 1154-1163.
Wieczorke, R., S. Krampe, T. Weierstall, K. Freidel, C.P. Hollenberg, and E. Boles. (1999). Concurrent knock-out of at least 20 transporter genes is required to block uptake of hexoses in Saccharomyces cerevisiae. FEBS Lett. 464: 123-128.
Williams, P.A. and L.E. Shaw. (1997). mucK, a gene in Acinetobacter calcoaceticus ADP1 (BD413), encodes the ability to grow on exogenous cis,cis-muconate as the sole carbon source. J. Bacteriol. 179: 5935-5942.
Wilpert, N.M., M. Krueger, R. Opitz, D. Sebinger, S. Paisdzior, B. Mages, A. Schulz, J. Spranger, E.K. Wirth, H. Stachelscheid, P. Mergenthaler, P. Vajkoczy, H. Krude, P. Kühnen, I. Bechmann, and H. Biebermann. (2020). Spatiotemporal Changes of Cerebral Monocarboxylate Transporter 8 Expression. Thyroid. [Epub: Ahead of Print]
Wilson MR., Kugel S., Huang J., Wilson LJ., Wloszczynski PA., Ye J., Matherly LH. and Hou Z. (2015). Structural determinants of human proton-coupled folate transporter oligomerization: role of GXXXG motifs and identification of oligomeric interfaces at transmembrane domains 3 and 6. Biochem J. 469(1):33-44.
Wilson, M.C., D. Meredith, J.E. Fox, C. Manoharan, A.J. Davies, and A.P. Halestrap. (2005). Basigin (CD147) is the target for organomercurial inhibition of monocarboxylate transporter isoforms 1 and 4: the ancillary protein for the insensitive MCT2 is EMBIGIN (gp70). J. Biol. Chem. 280: 27213-27221.
Wilson, M.C., V.N. Jackson, C. Heddle, N.T. Price, H. Pilegaard, C. Juel, A. Bonen, I. Montgomery, O.F. Hutter, and A.P. Halestrap. (1998). Lactic acid efflux from white skeletal muscle is catalyzed by the monocarboxylate transporter isoform MCT3. J. Biol. Chem. 273: 15920-15926.
Wilson, M.R., Z. Hou, and L.H. Matherly. (2014). Substituted Cysteine Accessibility Reveals a Novel Transmembrane 2-3 Reentrant Loop and Functional Role for Transmembrane Domain 2 in the Human Proton-coupled Folate Transporter. J. Biol. Chem. 289: 25287-25295.
Wilson-O''Brien, A.L., N. Patron, and S. Rogers. (2010). Evolutionary ancestry and novel functions of the mammalian glucose transporter (GLUT) family. BMC Evol Biol 10: 152.
Wirth, E.K., S.Y. Sheu, J. Chiu-Ugalde, R. Sapin, M.O. Klein, I. Mossbrugger, L. Quintanilla-Martinez, M.H. de Angelis, H. Krude, T. Riebel, K. Rothe, J. Köhrle, K.W. Schmid, U. Schweizer, and A. Grüters. (2011). Monocarboxylate transporter 8 deficiency: altered thyroid morphology and persistent high triiodothyronine/thyroxine ratio after thyroidectomy. Eur J Endocrinol 165: 555-561.
Wirth, E.K., U. Schweizer, and J. Köhrle. (2014). Transport of thyroid hormone in brain. Front Endocrinol (Lausanne) 5: 98.
Wirth, J., F. Chopin, V. Santoni, G. Viennois, P. Tillard, A. Krapp, L. Lejay, F. Daniel-Vedele, and A. Gojon. (2007). Regulation of root nitrate uptake at the NRT2.1 protein level in Arabidopsis thaliana. J. Biol. Chem. 282: 23541-23552.
Witkowska K., Smith KM., Yao SY., Ng AM., O'Neill D., Karpinski E., Young JD. and Cheeseman CI. (2012). Human SLC2A9a and SLC2A9b isoforms mediate electrogenic transport of urate with different characteristics in the presence of hexoses. Am J Physiol Renal Physiol. 303(4):F527-39.
Wolf, L., M. Föller, and M. Feger. (2023). The impact of SGLT2 inhibitors on αKlotho in renal MDCK and HK-2 cells. Front Endocrinol (Lausanne) 14: 1069715.
Wollack, J.B., B. Makori, S. Ahlawat, R. Koneru, S.C. Picinich, A. Smith, I.D. Goldman, A. Qiu, P.D. Cole, J. Glod, and B. Kamen. (2008). Characterization of folate uptake by choroid plexus epithelial cells in a rat primary culture model. J Neurochem 104(6): 1494-1503.
Wood, N.J., T. Alizadeh, D.J. Richardson, S.J. Ferguson, and J.W.B. Moir. (2002). Two domains of a dual-function NarK protein are required for nitrate uptake, the first step of denitrification in Paracoccus pantotrophus. Mol. Microbiol. 44: 157-170.
Woolley, R.C., G. Vediyappan, M. Anderson, M. Lackey, B. Ramasubramanian, B. Jiangping, T. Borisova, J.A. Colmer, A.N. Hamood, C.S. McVay, and J.A. Fralick. (2005). Characterization of the Vibrio cholerae vceCAB multiple-drug resistance efflux operon in Escherichia coli. J. Bacteriol. 187: 5500-5503.
Woolridge, D.P., N. Vazquez-Laslop, P.N. Markham, M.S. Chevalier, E.W. Gerner, and A.A. Neyfakh. (1997). Efflux of the natural polyamine spermidine facilitated by the Bacillus subtilis multidrug transporter Blt. J. Biol. Chem. 272: 8864-8866.
Wright DJ. and Tate CG. (2015). Isolation and characterisation of transport-defective substrate-binding mutants of the tetracycline antiporter TetA(B). Biochim Biophys Acta. 1848(10 Pt A):2261-2270.
Wright, D.C. (2007). Mechanisms of calcium-induced mitochondrial biogenesis and GLUT4 synthesis. Appl Physiol Nutr Metab 32: 840-845.
Wright, M.B., E.A. Howell, and R.F. Gaber. (1996). Amino acid substitutions in membrane-spanning domains of Hol1, a member of the major facilitator superfamily of transporters, confer nonselective cation uptake in Saccharomyces cerevisiae. J. Bacteriol. 178: 7197-7205.
Wu, W., C. Jiang, W. Zhu, and X. Jiang. (2024). Multi-omics analysis reveals the association between specific solute carrier proteins gene expression patterns and the immune suppressive microenvironment in glioma. J Cell Mol Med 28: e18339.
Wu, W., K.T. Bush, H.C. Liu, C. Zhu, R. Abagyan, and S.K. Nigam. (2015). Shared Ligands Between Organic Anion Transporters (OAT1 and OAT6) and Odorant Receptors. Drug Metab Dispos 43: 1855-1863.
Wu, W., N. Jamshidi, S.A. Eraly, H.C. Liu, K.T. Bush, B.O. Palsson, and S.K. Nigam. (2013). Multispecific drug transporter slc22a8 (oat3) regulates multiple metabolic and signaling pathways. Drug Metab Dispos 41: 1825-1834.
Wu, X., R. Kekuda, W. Huang, Y.J. Fei, F.H. Leibach, J. Chen, S.J. Conway, and V. Ganapathy. (1998). Identity of the organic cation transporter OCT3 as the extraneuronal monoamine transporter (uptake2) and evidence for the expression of the transporter in the brain. J. Biol. Chem. 273: 32776-32786.
Wu, X., Y.J. Fei, W. Huang, C. Chancy, F.H. Leibach, and V. Ganapathy. (1999). Identity of the F52F12.1 gene product in Caenorhabditis elegans as an organic cation transporter. Biochim. Biophys. Acta. 1418: 239-244.
Wuchiyama, J., M. Kimura, and I. Yamaguchi. (2000). A trichothecene efflux pump encoded by Tri102 in the biosynthesis gene cluster of Fusarium graminearum. J Antibiot (Tokyo) 53: 196-200.
Wunderlich, J. (2022). Updated List of Transport Proteins in. Front Cell Infect Microbiol 12: 926541.
Xi, Y., T. Zhan, H. Xu, J. Chen, C. Bi, F. Fan, and X. Zhang. (2021). Characterization of JEN family carboxylate transporters from the acid-tolerant yeast Pichia kudriavzevii and their applications in succinic acid production. Microb Biotechnol. [Epub: Ahead of Print]
Xie, P., Y. Li, G. Lamon, H. Kuang, D.N. Wang, and N.J. Traaseth. (2025). A fiducial-assisted strategy compatible with resolving small MFS transporter structures in multiple conformations using cryo-EM. Nat Commun 16: 7.
Xie, X., H. Lin, X. Peng, C. Xu, Z. Sun, K. Jiang, A. Huang, X. Wu, N. Tang, A. Salvioli, P. Bonfante, and B. Zhao. (2016). Arbuscular Mycorrhizal Symbiosis Requires a Phosphate Transceptor in the Gigaspora margarita Fungal Symbiont. Mol Plant 9: 1583-1608.
Xie, Y., J. Ma, X. Qin, Q. Li, and J. Ju. (2017). Identification and utilization of two important transporters: SgvT1 and SgvT2, for griseoviridin and viridogrisein biosynthesis in Streptomyces griseoviridis. Microb Cell Fact 16: 177.
Xiong, Y., D. Delic, S. Zeng, X. Chen, C. Chu, A.A. Hasan, B.K. Krämer, T. Klein, L. Yin, and B. Hocher. (2022). Regulation of SARS CoV-2 host factors in the kidney and heart in rats with 5/6 nephrectomy-effects of salt, ARB, DPP4 inhibitor and SGLT2 blocker. BMC Nephrol 23: 117.
Xu Y., Chen B., Chao H. and Zhou NY. (2013). mhpT encodes an active transporter involved in 3-(3-hydroxyphenyl)propionate catabolism by Escherichia coli K-12. Appl Environ Microbiol. 79(20):6362-8.
Xu, J.J., Y.L. Chen, H. Yu, D.F. Chen, H.F. Li, and Z.Y. Wu. (2025). Genetic and Clinical Features of SLC2A1-Related Paroxysmal Exercise-Induced Dyskinesia. Pediatr Neurol 170: 31-37.
Xu, K., H. Zhang, H. Dai, and W. Mao. (2025). Machine learning and multi-omics characterization of SLC2A1 as a prognostic factor in hepatocellular carcinoma: SLC2A1 is a prognostic factor in HCC. Gene 938: 149178.
Xu, X., J. Chen, H. Xu, and D. Li. (2014). Role of a major facilitator superfamily transporter in adaptation capacity of Penicillium funiculosum under extreme acidic stress. Fungal Genet Biol 69: 75-83.
Yadav, V., M. Kumar, D.K. Deep, H. Kumar, R. Sharma, T. Tripathi, N. Tuteja, A.K. Saxena, and A.K. Johri. (2010). A phosphate transporter from the root endophytic fungus Piriformospora indica plays a role in phosphate transport to the host plant. J. Biol. Chem. 285: 26532-26544.
Yaffe, D., S. Radestock, Y. Shuster, L.R. Forrest, and S. Schuldiner. (2013). Identification of molecular hinge points mediating alternating access in the vesicular monoamine transporter VMAT2. Proc. Natl. Acad. Sci. USA 110: E1332-1341.
Yamada, K., Y. Saijo, H. Nakagami, and Y. Takano. (2016). Regulation of sugar transporter activity for antibacterial defense in Arabidopsis. Science 354: 1427-1430.
Yamada, S., N. Awano, K. Inubushi, E. Maeda, S. Nakamori, K. Nishino, A. Yamaguchi, and H. Takagi. (2006). Effect of drug transporter genes on cysteine export and overproduction in Escherichia coli. Appl. Environ. Microbiol. 72: 4735-4742.
Yamada, Y., J. Sakuma, I. Takeuchi, Y. Yasukochi, K. Kato, M. Oguri, T. Fujimaki, H. Horibe, M. Muramatsu, M. Sawabe, Y. Fujiwara, Y. Taniguchi, S. Obuchi, H. Kawai, S. Shinkai, S. Mori, T. Arai, and M. Tanaka. (2017). Identification of TNFSF13, SPATC1L, SLC22A25 and SALL4 as novel susceptibility loci for atrial fibrillation by an exome‑wide association study. Mol Med Rep 16: 5823-5832.
Yamada, Y., K. Hideka, S. Shiota, T. Kuroda, and T. Tsuchiya. (2006). Gene cloning and characterization of SdrM, a chromosomally-encoded multidrug efflux pump, from Staphylococcus aureus. Biol Pharm Bull 29: 554-556.
Yamada, Y., S. Shiota, T. Mizushima, T. Kuroda, and T. Tsuchiya. (2006). Functional gene cloning and characterization of MdeA, a multidrug efflux pump from Staphylococcus aureus. Biol Pharm Bull 29: 801-804.
Yamagata, A., K. Ito, T. Suzuki, N. Dohmae, T. Terada, and M. Shirouzu. (2024). Structural basis for antiepileptic drugs and botulinum neurotoxin recognition of SV2A. Nat Commun 15: 3027.
Yamaguchi, A., Y. Mukai, T. Sakuma, A. Furugen, K. Narumi, and M. Kobayashi. (2023). Atorvastatin Exerts More Selective Inhibitory Effects on hMCT2 than on hMCT1 and hMCT4. Anticancer Res 43: 3015-3022.
Yanagisawa, H., T. Miyashita, Y. Nakano, and D. Yamamoto. (2003). HSpin1, a transmembrane protein interacting with Bcl-2/Bcl-xL, induces a caspase-independent autophagic cell death. Cell Death Differ. 10: 798-807.
Yanatori, I., Y. Yasui, K. Miura, and F. Kishi. (2012). Mutations of FLVCR1 in posterior column ataxia and retinitis pigmentosa result in the loss of heme export activity. Blood Cells Mol Dis 49: 60-66.
Yang, C., D.A. Rodionov, X. Li, O.N. Laikova, M.S. Gelfand, O.P. Zagnitko, M.F. Romine, A.Y. Obraztsova, K.H. Nealson, and A.L. Osterman. (2006). Comparative genomics and experimental characterization of N-acetylglucosamine utilization pathway of Shewanella oneidensis. J. Biol. Chem. 281: 29872-29885.
Yang, H., G. Qin, Z. Luo, X. Kong, C. Gan, R. Zhang, and W. Jiang. (2022). MFSD4A inhibits the malignant progression of nasopharyngeal carcinoma by targeting EPHA2. Cell Death Dis 13: 332.
Yang, H., Y. Zhang, Y. Hong, Y. Wei, Y. Zhu, L. Huang, Y. Yang, R. Sun, and J. Li. (2025). Effect of SY009, a novel SGLT1 inhibitor, on the plasma metabolome and bile acids in patients with type 2 diabetes mellitus. Front Endocrinol (Lausanne) 16: 1487058.
Yang, J., X. Xu, and G. Liu. (2012). Amplification of an MFS Transporter Encoding Gene penT Significantly Stimulates Penicillin Production and Enhances the Sensitivity of Penicillium chrysogenum to Phenylacetic Acid. J Genet Genomics 39: 593-602.
Yang, L., J. Li, Y. Li, Y. Zhou, Z. Wang, D. Zhang, J. Liu, and X. Zhang. (2021). Diclofenac impairs the proliferation and glucose metabolism of triple-negative breast cancer cells by targeting the c-Myc pathway. Exp Ther Med 21: 584.
Yang, L., Z. Chen, W. Xiong, H. Ren, E. Zhai, K. Xu, H. Yang, Z. Zhang, L. Ding, Y. He, X. Song, and J. Liu. (2019). High expression of SLC17A9 correlates with poor prognosis in colorectal cancer. Hum Pathol 84: 62-70.
Yang, R., T. Viswanatham, S. Huang, Y. Li, Y. Yu, J. Zhang, J. Chen, M. Herzberg, R. Feng, B.P. Rosen, and C. Rensing. (2024). A Sb(III)-specific efflux transporter from Ensifer adhaerens E-60. Microbiol Res 286: 127830. [Epub: Ahead of Print]
Yang, Y.J., R.P. Singh, X. Lan, C.S. Zhang, D.H. Sheng, and Y.Q. Li. (2019). Whole transcriptome analysis and gene deletion to understand the chloramphenicol resistance mechanism and develop a screening method for homologous recombination in Myxococcus xanthus. Microb Cell Fact 18: 123.
Yao, J. and S.M. Bajjalieh. (2009). SVOP is a nucleotide binding protein. PLoS One 4: e5315.
Yao, L., J. Yi, L. Cheng, R. Wang, J. Wen, and J. Liang. (2025). Novel association between E3 ubiquitin ligase MARCH8 and glucose transporter Glut1 in intracerebral hemorrhage. Int Immunopharmacol 158: 114798.
Yao, X., L. Liu, W. Shao, M. Bai, X. Ding, G. Wang, S. Wang, L. Zheng, Y. Sun, G. Wang, Y. Huang, C. Yu, Z. Song, Y. Bao, S. Yang, and L. Sun. (2023). Tectorigenin targets PKACα to promote GLUT4 expression in skeletal muscle and improve insulin resistance and. Int J Biol Sci 19: 1579-1596.
Yasuda, S., S. Hasui, M. Kobayashi, S. Itagaki, T. Hirano, and K. Iseki. (2008). The mechanism of carrier-mediated transport of folates in BeWo cells: the involvement of heme carrier protein 1 in placental folate transport. Biosci. Biotechnol. Biochem. 72: 329-334.
Yasunaga, R., M. Nakano, T. Kyuma, K. Fujii, H. Inui, J. Akutsu, I. Yonemura, T. Inoue, A. Suwa, T. Yoshizane, A. Nakao, and Y. Mori. (2025). A novel insecticide cybenzoxasulfyl potently binds to vesicular acetylcholine transporter and disrupts the storage and release of acetylcholine in insects. Biochem. Biophys. Res. Commun. 763: 151792.
Ye, L. and P.C. Maloney. (2002). Structure/function relationships in OxlT, the oxalate/formate antiporter of Oxalobacter formigenes: assignment of transmembrane helix 2 to the translocation pathway. J. Biol. Chem. 277: 20372-20378.
Ye, L., Z. Jia, T. Jung, and P.C. Maloney. (2001). Toplogy of OxlT, the oxalate transporter of Oxalobacter formigenes, determined by site-directed fluorescence labeling. J. Bacteriol. 183: 2490-2496.
Yee, S.W., C. Macdonald, D. Mitrovic, X. Zhou, M.L. Koleske, J. Yang, D.B. Silva, P.R. Grimes, D. Trinidad, S.S. More, L. Kachuri, J.S. Witte, L. Delemotte, K.M. Giacomini, and W. Coyote-Maestas. (2023). The full spectrum of OCT1 (SLC22A1) mutations bridges transporter biophysics to drug pharmacogenomics. bioRxiv.
Yee, S.W., D. Buitrago, A. Stecula, H.X. Ngo, H.C. Chien, L. Zou, M.L. Koleske, and K.M. Giacomini. (2020). Deorphaning a solute carrier 22 family member, SLC22A15, through functional genomic studies. FASEB J. 34: 15734-15752.
Yi, Y., H. Zhang, M. Chen, B. Chen, Y. Chen, P. Li, H. Zhou, Z. Ma, and H. Jiang. (2023). Inhibition of multiple uptake transporters in cardiomyocytes/mitochondria alleviates doxorubicin-induced cardiotoxicity. Chem Biol Interact 382: 110627. [Epub: Ahead of Print]
Yin, Y., X. He, P. Szewczyk, T. Nguyen, and G. Chang. (2006). Structure of the multidrug transporter EmrD from Escherichia coli. Science 312: 741-744.
Yonezawa, A., S. Masuda, S. Yokoo, T. Katsura, and K. Inui. (2006). Cisplatin and oxaliplatin, but not carboplatin and nedaplatin, are substrates for human organic cation transporters (SLC22A1-3 and multidrug and toxin extrusion family). J Pharmacol Exp Ther 319: 879-886.
Yong, Z., Z. Kotur, and A.D. Glass. (2010). Characterization of an intact two-component high-affinity nitrate transporter from Arabidopsis roots. Plant J. 63: 739-748.
Yoshida, K., Y. Yamamoto, K. Omae, M. Yamamoto, and Y. Fujita. (2002). Identification of two myo-inositol transporter genes of Bacillus subtilis. J. Bacteriol. 184: 983-991.
Young, C.S. and J.T. Beatty. (1998). A topological model of the Rhodobacter capsulatus light-harvesting I complex assembly protein LlaA (previously known as ORF1696). J. Bacteriol. 180: 4742-4745.
Young, K.G., R. Hopkins, B.M. Shields, N.J. Thomas, A.P. McGovern, J.M. Dennis, and. (2023). Recent UK type 2 diabetes treatment guidance represents a near whole population indication for SGLT2-inhibitor therapy. Cardiovasc Diabetol 22: 302.
Yousefzadeh, N., S. Jeddi, M. Zarkesh, K. Kashfi, and A. Ghasemi. (2023). Altered sialin mRNA gene expression in type 2 diabetic male Wistar rats: implications for nitric oxide deficiency. Sci Rep 13: 4013.
Yu, J., D. Bhatnagar, and T.E. Cleveland. (2004). Completed sequence of aflatoxin pathway gene cluster in Aspergillus parasiticus. FEBS Lett. 564: 126-130.
Yu, J., P.K. Chang, K.C. Ehrlich, J.W. Cary, D. Bhatnagar, T.E. Cleveland, G.A. Payne, J.E. Linz, C.P. Woloshuk, and J.W. Bennett. (2004). Clustered pathway genes in aflatoxin biosynthesis. Appl. Environ. Microbiol. 70: 1253-1262.
Yu, M., Y.W. Faan, W.Y. Chung, and J.S. Tsang. (2007). Isolation and characterization of a novel haloacid permease from Burkholderia cepacia MBA4. Appl. Environ. Microbiol. 73: 4874-4880.
Yu, S., A. Vit, S. Devenish, H.K. Mahanty, A. Itzen, R.S. Goody, and W. Blankenfeldt. (2011). Atomic resolution structure of EhpR: phenazine resistance in Enterobacter agglomerans Eh1087 follows principles of bleomycin/mitomycin C resistance in other bacteria. BMC Struct Biol 11: 33.
Yu, W., L. Wang, W.Y. Ren, H.X. Xu, N.N. Wu, D.H. Yu, R.J. Reiter, W.L. Zha, Q.D. Guo, and J. Ren. (2023). SGLT2 inhibitor empagliflozin alleviates cardiac remodeling and contractile anomalies in a FUNDC1-dependent manner in experimental Parkinson''s disease. Acta Pharmacol Sin. [Epub: Ahead of Print]
Yu, Z., H. Wang, and G. You. (2023). The regulation of human organic anion transporter 4 by insulin-like growth factor 1 and protein kinase B signaling. Biochem Pharmacol 115702. [Epub: Ahead of Print]
Yuan, Y., F. Kong, H. Xu, A. Zhu, N. Yan, and C. Yan. (2022). Cryo-EM structure of human glucose transporter GLUT4. Nat Commun 13: 2671.
Yun, Y., P. Guo, J. Zhang, H. You, P. Guo, H. Deng, Y. Hao, L. Zhang, X. Wang, Y.S. Abubakar, J. Zhou, G. Lu, Z. Wang, and W. Zheng. (2020). Flippases play specific but distinct roles in the development, pathogenicity, and secondary metabolism of Fusarium graminearum. Mol Plant Pathol 21: 1307-1321.
Yusuf, I.H., M.E. Shanks, P. Clouston, and R.E. MacLaren. (2018). A splice-site variant in FLVCR1 produces retinitis pigmentosa without posterior column ataxia. Ophthalmic Genet 39: 263-267.
Zada, D., E. Blitz, and L. Appelbaum. (2017). Zebrafish - An emerging model to explore thyroid hormone transporters and psychomotor retardation. Mol. Cell Endocrinol. [Epub: Ahead of Print]
Zähner, D., X. Zhou, S.T. Chancey, J. Pohl, W.M. Shafer, and D.S. Stephens. (2010). Human antimicrobial peptide LL-37 induces MefE/Mel-mediated macrolide resistance in Streptococcus pneumoniae. Antimicrob. Agents Chemother. 54: 3516-3519.
Zakataeva, N.P., E.A. Kutukova, S.V. Gronskiĭ, P.V. Troshin, V.A. Livshits, and V.V. Aleshin. (2006). [Export of metabolites by the proteins of the DMT and RhtB families and its possible role in intercellular communication]. Mikrobiologiia 75: 509-520.
Zakataeva, N.P., S.V. Gronskiy, A.S. Sheremet, E.A. Kutukova, A.E. Novikova, and V.A. Livshits. A new function for the Bacillus PbuE purine base efflux pump: efflux of purine nucleosides. Res. Microbiol. 158(8-9): 659-665.
Zannad, F., J.P. Ferreira, J. Butler, G. Filippatos, J.L. Januzzi, M. Sumin, M. Zwick, M. Saadati, S.J. Pocock, N. Sattar, S.D. Anker, and M. Packer. (2022). Effect of Empagliflozin on Circulating Proteomics in Heart Failure: Mechanistic Insights from the EMPEROR Program. Eur Heart J. [Epub: Ahead of Print]
Zhan, C., S. Wang, Y. Sun, X. Dai, X. Liu, L. Harvey, B. McNeil, Y. Yang, and Z. Bai. (2016). The Pichia pastoris transmembrane protein GT1 is a glycerol transporter and relieves the repression of glycerol on AOX1 expression. FEMS Yeast Res 16:.
Zhang Z., Wang R. and Xie J. (2015). Mycobacterium smegmatis MSMEG_3705 encodes a selective major facilitator superfamily efflux pump with multiple roles. Curr Microbiol. 70(6):801-9.
Zhang, C., X. Wei, G.S. Omenn, and Y. Zhang. (2018). Structure and Protein Interaction-based Gene Ontology Annotations Reveal Likely Functions of Uncharacterized Proteins on Human Chromosome 17. J Proteome Res. [Epub: Ahead of Print]
Zhang, C.C., M.C. Durand, R. Jeanjean, and F. Joset. (1989). Molecular and genetical analysis of the fructose-glucose transport system in the cyanobacterium Synechocystis PCC6803. Mol. Microbiol. 3: 1221-1229.
Zhang, F.X., S.N. Ge, Y.L. Dong, J. Shi, Y.P. Feng, Y. Li, Y.Q. Li, and J.L. Li. (2018). Vesicular glutamate transporter isoforms: The essential players in the somatosensory systems. Prog Neurobiol 171: 72-89.
Zhang, H., J. Huang, Y. Li, J. Zhao, W. Mai, L. Khan, M. Zhang, W. Wang, C. Zeng, and X. Chen. (2025). Beyond nitrate transport: AtNRT2.4 responds to local and systemic nitrogen signaling in Arabidopsis. BMC Plant Biol 25: 655.
Zhang, J., X. Xu, Y. Zhao, C. Ren, M. Gu, H. Zhang, P. Wu, Y. Wang, L. Kong, and C. Han. (2023). Target Separation and Potential Anticancer Activity of Withanolide-Based Glucose Transporter Protein 1 Inhibitors from var. J Nat Prod. [Epub: Ahead of Print]
Zhang, L. and L. Xu. (2023). Fgf2 and Ptpn11 play a role in cerebral injury caused by sevoflurane anesthesia. Medicine (Baltimore) 102: e36108.
Zhang, L., Q. Yang, Y. Zhang, X. Li, R. Dong, C. Song, L. Cheng, and H. Zhao. (2020). [Effects of resveratrol and soy isoflavones on learning and memory ability and expression of glucose transporter in aging model rats]. Wei Sheng Yan Jiu 49: 249-253.
Zhang, L., T. Gui, L. Console, M. Scalise, C. Indiveri, S. Hausler, G.A. Kullak-Ublick, Z. Gai, and M. Visentin. (2021). Cholesterol stimulates the cellular uptake of L-carnitine by the carnitine/organic cation transporter novel 2 (OCTN2). J. Biol. Chem. 296: 100204.
Zhang, L., W. Guo, Y. Lu, T. Zhou, Y. Wang, X. Tang, and J. Zhang. (2023). Genome-wide characterization of the inositol transporters gene family in Populus and functional characterization of PtINT1b in response to salt stress. Int J Biol Macromol 228: 197-206.
Zhang, P., P. Azad, D.C. Engelhart, G.G. Haddad, and S.K. Nigam. (2021). SLC22 Transporters in the Fly Renal System Regulate Response to Oxidative Stress In Vivo. Int J Mol Sci 22:.
Zhang, S., A. Zhu, F. Kong, J. Chen, B. Lan, G. He, K. Gao, L. Cheng, X. Sun, C. Yan, L. Chen, and X. Liu. (2024). Structural insights into human organic cation transporter 1 transport and inhibition. Cell Discov 10: 30.
Zhang, S., Y. Huang, C. Han, F. Wang, M. Chen, Z. Yang, S. Yang, and C. Wang. (2025). Central SGLT2 mediate sympathoexcitation in hypertensive heart failure via attenuating subfornical organ endothelial cGAS ubiquitination to amplify neuroinflammation: Molecular mechanism behind sympatholytic effect of Empagliflozin. Int Immunopharmacol 145: 113711.
Zhang, W., S. Wang, F. Yu, J. Tang, L. Yu, H. Wang, and J. Li. (2019). Genome-Wide Identification and Expression Profiling of Sugar Transporter Protein (STP) Family Genes in Cabbage (Brassica oleracea var. capitata L.) Reveals their Involvement in Clubroot Disease Responses. Genes (Basel) 10:.
Zhang, W., Y. Liao, P. Shao, Y. Yang, L. Huang, Z. Du, C. Zhang, Y. Wang, Y. Lin, and J. Zhu. (2024). Integrated analysis of differently expressed microRNAs and mRNAs at different postnatal stages reveals intramuscular fat deposition regulation in goats (Capra hircus). Anim Genet. [Epub: Ahead of Print]
Zhang, X., J. Feng, R. Zhao, H. Cheng, J. Ashraf, Q. Wang, L. Lv, Y. Zhang, G. Song, and D. Zuo. (2023). Functional characterization of the gene reveals its significant role in improving nitrogen use efficiency in. PeerJ 11: e15152.
Zhang, X., K. Garbett, K. Veeraraghavalu, B. Wilburn, R. Gilmore, K. Mirnics, and S.S. Sisodia. (2012). A role for presenilins in autophagy revisited: normal acidification of lysosomes in cells lacking PSEN1 and PSEN2. J. Neurosci. 32: 8633-8648.
Zhang, X., X. Wen, Y. Si, D. Li, C. Yang, L. Wang, and L. Song. (2024). Regulation Mechanisms of the Glutamate Transporter in the Response of Pacific Oyster upon High-Temperature Stress. Int J Mol Sci 25:.
Zhang, X.C., Y. Zhao, J. Heng, and D. Jiang. (2015). Energy coupling mechanisms of MFS transporters. Protein. Sci. 24: 1560-1579.
Zhang, Y., Q. Bao, L.A. Gagnon, A. Huletsky, A. Oliver, S. Jin, and T. Langaee. (2010). ampG gene of Pseudomonas aeruginosa and its role in β-lactamase expression. Antimicrob. Agents Chemother. 54: 4772-4779.
Zhang, Y., Z. Liu, L. Li, D. Zeng, H. Sun, J. Wu, R. Zhou, and W. Liao. (2023). Co-expression pattern of SLC transporter genes associated with the immune landscape and clinical outcomes in gastric cancer. J Cell Mol Med 27: 4181-4194.
Zhang, Z., X. Li, F. Yang, C. Chen, P. Liu, Y. Ren, P. Sun, Z. Wang, Y. You, Y.X. Zeng, and X. Li. (2021). DHHC9-mediated GLUT1 S-palmitoylation promotes glioblastoma glycolysis and tumorigenesis. Nat Commun 12: 5872.
Zhao R., Shin DS., Fiser A. and Goldman ID. (2012). Identification of a functionally critical GXXG motif and its relationship to the folate binding site of the proton-coupled folate transporter (PCFT-SLC46A1). Am J Physiol Cell Physiol. 303(6):C673-81.
Zhao R., Visentin M., Suadicani SO. and Goldman ID. (2013). Inhibition of the proton-coupled folate transporter (PCFT-SLC46A1) by bicarbonate and other anions. Mol Pharmacol. 84(1):95-103.
Zhao, J., Y. Liu, L. Zhu, J. Li, Y. Liu, J. Luo, T. Xie, and D. Chen. (2023). Tumor cell membrane-coated continuous electrochemical sensor for GLUT1 inhibitor screening. J Pharm Anal 13: 673-682.
Zhao, R. and I.D. Goldman. (2007). The molecular identity and characterization of a proton-coupled folate transporter--PCFT; biological ramifications and impact on the activity of pemetrexed. Cancer Metastasis. Rev. 26: 129-139.
Zhao, R., E.S. Unal, D.S. Shin, and I.D. Goldman. (2010). Membrane topological analysis of the proton-coupled folate transporter (PCFT-SLC46A1) by the substituted cysteine accessibility method. Biochemistry 49: 2925-2931.
Zhao, R., M. Najmi, A. Fiser, and I.D. Goldman. (2016). Identification of an Extracellular Gate for the Proton-Coupled Folate Transporter (SLC46A1) by Cysteine Cross-Linking. J. Biol. Chem. [Epub: Ahead of Print]
Zhao, R., M. Najmi, S. Aluri, D.C. Spray, and I.D. Goldman. (2018). Concentrative Transport of Antifolates Mediated by the Proton-Coupled Folate Transporter (SLC46A1); Augmentation by a HEPES Buffer. Mol Pharmacol 93: 208-215.
Zhao, R., N. Diop-Bove, M. Visentin, and I.D. Goldman. (2011). Mechanisms of membrane transport of folates into cells and across epithelia. Annu. Rev. Nutr. 31: 177-201.
Zhao, S., Z. Guo, L. Zhu, J. Fan, B. Yang, W. Chai, H. Sun, F. Feng, Y. Liang, C. Zou, X. Jiang, W. Zhao, J. Lü, and C. Zhang. (2023). [Identification, expression and DNA variation analysis of high affinity nitrate transporter / gene family in ]. Sheng Wu Gong Cheng Xue Bao 39: 2743-2761.
Zhao, Y., B. Veysman, K. Antolijao, Y. Zhao, Y. Papagni, H. Wang, R. Ross, T. Tibbot, D. Povrzenic, and R. Fox. (2024). Increase in the Expression of Glucose Transporter 2 (GLUT2) on the Peripheral Blood Insulin-Producing Cells (PB-IPC) in Type 1 Diabetic Patients after Receiving Stem Cell Educator Therapy. Int J Mol Sci 25:.
Zheng, H., G. Wisedchaisri, and T. Gonen. (2013). Crystal structure of a nitrate/nitrite exchanger. Nature 497: 647-651.
Zheng, H., J. Taraska, A.J. Merz, and T. Gonen. (2010). The prototypical H+/galactose symporter GalP assembles into functional trimers. J. Mol. Biol. 396: 593-601.
Zheng, X., M. Chen, P. Du, T.C. Cairns, L. Zhang, K. Gao, X. Ni, Y. Lei, P. Zheng, and J. Sun. (2025). MstH Is the Major High-Affinity Glucose Transporter with Pleiotropic Roles in Carbon Utilization Regulation and Citric Acid Production in. J Agric Food Chem 73: 12328-12341.
Zhou, H., G. Lei, Y. Chen, M. You, and S. You. (2022). Affects the Temperature Adaptability of a Cosmopolitan Pest by Altering Trehalose Tissue Distribution. Int J Mol Sci 23:.
Zhou, J., E. Fernández, A. Galván, and A.J. Miller. (2000). A high affinity nitrate/nitrite transport system from Chlamydomonas requires two gene products. FEBS Lett. 466: 225-227.
Zhou, W., Y.M. Jiang, H.J. Wang, L.H. Kuang, Z.Q. Hu, H. Shi, M. Shu, and C.M. Wa. (2014). Erythromycin-resistant genes in group A β-haemolytic Streptococci in Chengdu, Southwestern China. Indian J. Med. Microbiol. 32: 290-293.
Zhou, X., A. Hilk, N.V. Solis, N. Pereira De Sa, B.M. Hogan, T.A. Bierbaum, M. Del Poeta, S.G. Filler, L.S. Burrack, and A. Selmecki. (2024). Erg251 has complex and pleiotropic effects on sterol composition, azole susceptibility, filamentation, and stress response phenotypes. PLoS Pathog 20: e1012389. [Epub: Ahead of Print]
Zhou, Y., Z. Li, C. Chi, C. Li, M. Yang, and B. Liu. (2023). Identification of Hub Genes and Potential Molecular Pathogenesis in Substantia Nigra in Parkinson''s Disease via Bioinformatics Analysis. Parkinsons Dis 2023: 6755569.
Zhou, Z., L. Ma, J. Zhou, Z. Song, J. Zhang, K. Wang, B. Chen, D. Pan, Z. Li, C. Li, and Y. Shi. (2018). Renal hypouricemia caused by novel compound heterozygous mutations in the SLC22A12 gene: a case report with literature review. BMC Med Genet 19: 142.
Zhu, X., K. Ren, Y.Z. Zeng, Z. Zheng, and G.H. Yi. (2018). Biological function of SPNS2: From zebrafish to human. Mol Immunol 103: 55-62.
Zorzano, A., M. Palacín, and A. Gumà. (2005). Mechanisms regulating GLUT4 glucose transporter expression and glucose transport in skeletal muscle. Acta Physiol Scand 183: 43-58.
Łapińska, N., J. Szlęk, A. Pacławski, and A. Mendyk. (2025). Machine Learning Tool for New Selective Serotonin and Serotonin-Norepinephrine Reuptake Inhibitors. Molecules 30:.